ribonuclease P/MRP protein subunit POP5
KEGG ortholog K03537
Symbol: POP5
EC: 3.1.26.5

## Pathways
  Ribosome biogenesis in eukaryotes (map03008)

## Functional classification
  KEGG Orthology (KO) > Brite Hierarchies > Protein families: genetic information processing > Ribosome biogenesis
  KEGG Orthology (KO) > Brite Hierarchies > Protein families: genetic information processing > Transfer RNA biogenesis
  KEGG Orthology (KO) > Brite Hierarchies > Protein families: genetic information processing > Mitochondrial biogenesis
  Enzymes > 3. Hydrolases > 3.1  Acting on ester bonds > 3.1.26  Endoribonucleases producing 5'-phosphomonoesters > 3.1.26.5  ribonuclease P
  Ribosome biogenesis > Eukaryotic type > Pre-60S particles > RNases > RNase MRP
  Transfer RNA biogenesis > Eukaryotic type > 5'processing factors > Ribonucrease P
  Mitochondrial biogenesis > Mitochondrial DNA transcription, translation, and replication factors > Mitochondrial transcription and translation factors > RNase MRP

## Genes in model organisms
  Homo sapiens (human): POP5
  Mus musculus (house mouse): Pop5
  Drosophila melanogaster (fruit fly): Pop5
  Caenorhabditis elegans (nematode): popl-5
  Saccharomyces cerevisiae (budding yeast): POP5
  Arabidopsis thaliana (thale cress): EMB1687
  Rattus norvegicus (rat): Pop5
  Danio rerio (zebrafish): pop5
  Schizosaccharomyces pombe (fission yeast): pop5
  Oryza sativa japonica (Japanese rice): 4335406, 4338260

## Cross-references
  COG: COG1369
  GO: 0004526

## References
  van Eenennaam H et al. hPop5, a protein subunit of the human RNase MRP and RNase P endoribonucleases. J Biol Chem 276:31635-41 (2001) doi:10.1074/jbc.M103399200
  Esakova O and Krasilnikov AS. Of proteins and RNA: the RNase P/MRP family. RNA 16:1725-47 (2010) doi:10.1261/rna.2214510
